Caption: Proposed biosynthetic pathway for DAS and related trichothecenes in Fusarium according to Kimura et al. ()
Paper: Risk to human and animal health related to the presence of 4,15‐diacetoxyscirpenol in food and feed. , et al. EFSA J. 2018 Aug;16(8):e05367. PMC7009455, F2
Pathway figure: Proposed biosynthetic pathway for DAS and related trichothecenes in Fusarium according to Kimura et al
